Candidate Homo sapiens genes, from OCR of the figure and alias matching: APC, RELA, ICAM1, VCAM1, TBK1, CD28, CGAS, CMTM4, CXCL10, CALR, EZH2, P2RX7, P2RY2, CXCR3, TLR4, IFNAR1

Caption: Combination strategies to enhance the therapeutic efficacy of PD-1/PD-L1 blockade. A Combination therapy with PD-1 and CTLA-4 blockers. The activation of PD-1/PD-L1 and CTLA-4 can be blocked by anti-PD-1/PD-L1 and CTLA-4 antibodies, respectively. The combined application of PD-1 and CTLA-4 inhibitors produces synergistic effects. B Combination therapy with chemotherapy. Chemotherapy is able to induce ICD, promote the release of tumor antigens and DAMPs, activate DCs, induce local production of CXCL10, recruit T cells to the tumor bed and enhance the differentiation of antitumor-specific CTLs. Chemotherapy can also reduce the number of immunosuppressive cells, such as MDSCs and Tregs. However, systemic chemotherapy shows undifferentiated toxicity to tumor cells and the anticancer immune system, while local chemotherapy enhances immunotherapy by remodeling the TME and attracting activated immune cells to the tumor region. C Combination therapy with radiotherapy. Radiotherapy markedly upregulates the cell adhesion factors ICAM-1 and VCAM-1 on the surface of cancer cells. One of the mechanisms by which radiotherapy may enhance immunotherapy is through activation of certain types of club cells which release proteins that are beneficial to immunotherapy. D Combination therapy with an AMPK activator. Reduced PD-L1 levels in the presence of AMPK activation could enhance the efficacy of combining ICB with an AMPK activator. E Combination therapy with STING agonists. The cGAS-STING pathway is essential for linking the innate immunity and adaptive immunity against cancers. Cancer cells can escape immune surveillance by inactivating the cGAS-STING pathway. Therefore, ICB can be combined with STING agonists to boost the efficacy of immunotherapy. F “Cold” tumors lack activated tumor-specific T cells, which may contribute to primary resistance to ICBs. Effective combination therapy can turn these tumors into hot tumors that are sensitive to ICBs
Paper: Improvement of the anticancer efficacy of PD-1/PD-L1 blockade via combination therapy and PD-L1 regulation. Mengling Wu, et al. J Hematol Oncol. 2022;15:24. PMC8917703, F2
Pathway figure: Improvement of the anticancer efficacy of PD-1/PD-L1 blockade via combination therapy and PD-L1 regulation
